MNXR194017: reaction in the MetaNetX namespace

Reaction: [beta-D-ManNAc-(1->3)-beta-D-ManNAc-(1->4)]nbeta-D-ManNAc-(1->3)-beta-D-ManNAc-(1->4)-beta-D-ManNAc-(1->4)-alpha-D-GlcNAc-PP-Und (MNXM1134099) [side 1] = [beta-D-ManNAc-(1->3)-beta-D-ManNAc-(1->4)]nbeta-D-ManNAc-(1->3)-beta-D-ManNAc-(1->4)-beta-D-ManNAc-(1->4)-alpha-D-GlcNAc-PP-Und (MNXM1134099) [side 2]
Mass and charge balanced. Transport between compartments.
Compounds:
- [beta-D-ManNAc-(1->3)-beta-D-ManNAc-(1->4)]nbeta-D-ManNAc-(1->3)-beta-D-ManNAc-(1->4)-beta-D-ManNAc-(1->4)-alpha-D-GlcNAc-PP-Und (MNXM1134099; metacycM:CPD-24021), C104H171N6O37P2*, charge -2, SMILES [*]C.CC(=O)N[C@@H]1[C@H](O[C@H]2[C@H](O)[C@@H](NC(C)=O)[C@@H](OP(=O)([O-])OP(=O)([O-])OC/C=C(/C)CC/C=C(/C)CC/C=C(/C)CC/C=C(/C)CC/C=C(/C)CC/C=C(/C)CC/C=C(/C)CC/C=C(/C)CC/C=C(\C)CC/C=C(\C)CCC=C(C)C)O[C@@H]2CO)O[C@H](CO)[C@@H](O[C@@H]2O[C@H](CO)[C@@H](O)[C@H](O[C@@H]3O[C@H](CO)[C@@H](O[C@@H]4O[C@H](CO)[C@@H](O)[C@H](O[C@@H]5O[C@H](CO)[C@@H](O)[C@H](O)[C@@H]5NC(C)=O)[C@@H]4NC(C)=O)[C@H](O)[C@@H]3NC(C)=O)[C@@H]2NC(C)=O)[C@@H]1O

The same reaction in each source database:
- MetaCyc TRANS-RXN-437: [beta-D-ManNAc-(1->3)-beta-D-ManNAc-(1->4)]nbeta-D-ManNAc-(1->3)-beta-D-ManNAc-(1->4)-beta-D-ManNAc-(1->4)-alpha-D-GlcNAc-PP-Und [inside] => [beta-D-ManNAc-(1->3)-beta-D-ManNAc-(1->4)]nbeta-D-ManNAc-(1->3)-beta-D-ManNAc-(1->4)-beta-D-ManNAc-(1->4)-alpha-D-GlcNAc-PP-Und [outside]
